EC 2.3.2.8: arginyltransferase (BRENDA) (part 3 of 3)
Reaction: L-arginyl-tRNAArg + protein = tRNAArg + L-arginyl-[protein]

Hoernstein, S.N.; Mueller, S.J.; Fiedler, K.; Schuelke, M.; Vanselow, J.T.; Schuessele, C.; Lang, D.; Nitschke, R.; Igloi, G.L.; Schlosser, A.; Reski, R. Identification of targets and interaction partners of arginyl-tRNA protein transferase in the moss Physcomitrella patens (2016), Mol. Cell. Proteomics, 15, 1808-1822 .
Organisms: Physcomitrium patens
Protein: LOC112280162 (A0A2K1KVV8)
Natural substrates and products: L-arginyl-tRNAArg + protein -> tRNAArg + L-arginyl-[protein]
Substrates and products: the enzyme interacts with sHSP17.2a, an Hsp20 class I chaperone
Function: identification of targets and interaction partners, e.g. sHSP17.2a chaperone, of arginyl-tRNA protein transferase (ATE) in the model plant Physcomitrella patens by mass spectrometry, employing two different immunoaffinity strategies and a recently established transgenic ATE:GUS reporter line. A commercially available antibody against the fused reporter protein (beta-glucuronidase) to pull down ATE and its interacting proteins. Preparation of specific antibodies and immunoprecipitation of arginylated proteins, overview. Arginylated peptides are reliably identified for three different proteins namely acylamino-acid releasing enzyme (PpAARE, Pp1s619_3V6.1), an uncharacterized protein (UP, Pp1s68_62V6.1) and a putative AAA-type ATPase (PpATAD3.1, Pp1s106_174V6.1), and for one additional protein, an ABC transporter family protein (PpABCB20, Pp1s29_108V6.1). The identified arginylation do not represent a side-chain arginylation as the a1 ion of a dimethylated arginine is present in the corresponding HCD spectrum; physiological function (arginyltransferases (ATE) mediates N-terminal arginylation of secondary destabilizing residues (D, E, Cox))
Expression: up-regulated (ATE abundance is increased in moss (Physcomitrella patens) leafy gametophores after application of the stress hormone abscisic acid (ABA), in darkness or in red light, using a translational ATE:GUS fusion at the endogenous locus)
Source tissue: gametophore (young); meristem; shoot
Variants: ATE abundance underlies spatiotemporal patterning in the moss Physcomitrella patens using a translational GUS reporter fusion via knock-in at the endogenous genomic locus. The tagged version of ATE is used to pull down specifically ATE together with potential interaction partners from tissues where ATE abundance is monitored via histochemical GUS staining
Cloning: gene PHYPA_004926, single copy gene, phylogenetic analysis
Names used: arginyl-tRNA protein transferase; ATE

White, M.D.; Klecker, M.; Hopkinson, R.J.; Weits, D.A.; Mueller, C.; Naumann, C.; O'Neill, R.; Wickens, J.; Yang, J.; Brooks-Bartlett, J.C.; Garman, E.F.; Grossmann, T.N.; Dissmeyer, N.; Flashman, E. Plant cysteine oxidases are dioxygenases that directly enable arginyl transferase-catalysed arginylation of N-end rule targets (2017), Nat. Commun., 8, 14690 .
Organisms: Arabidopsis thaliana
Protein: ATE1 (Q9ZT48)
Natural substrates and products: L-arginyl-tRNAArg + ERF-VII peptide -> tRNAArg + L-arginyl-[ERF-VII peptide] (after N-terminal Cys-sulfinic acid formation on ERF-VII peptide through plant cysteine oxidase. An ERF-VII peptide with an N-terminal Gly does not accept Arg, whereas an N-terminal Asp accepts Arg, independent of the presence of PCO1 or 4. A peptide comprising an N-terminal Cys-sulfonic acid is also shown to be a substrate for ATE1, again independent of the presence of PCO1 or 4. Proposed arginylation requirements for the Arg/Cys branch of the N-end rule pathway); L-arginyl-tRNAArg + protein -> tRNAArg + L-arginyl-[protein]
Substrates and products: L-arginyl-tRNAArg + ERF-VII peptide -> tRNAArg + L-arginyl-[ERF-VII peptide] (after N-terminal Cys-sulfinic acid formation on ERF-VII peeptide through plant cysteine oxidase. C-terminally biotinylated RAP22-13 peptides (H2N-XGGAIISDFIPP(PEG)K(biotin)-NH2) where the N-terminal residue, X, constitutes Gly, Asp, Cys or Cys-sulfonic acid are subjected to the arginylation assay in the presence or absence of PCO1/4. An ERF-VII peptide with an N-terminal Gly does not accept Arg, whereas an N-terminal Asp accepts Arg, independent of the presence of PCO1 or 4. A peptide comprising an N-terminal Cys-sulfonic acid is also shown to be a substrate for ATE1, again independent of the presence of PCO1 or 4. Arginylation of the 12-mer peptide substrates, peptide sequences, overview)
Activators (+): plant cysteine oxidases (i.e. PCO dioxygenase, dioxygenases that directly enable arginyl transferase-catalysed arginylation of N-end rule targets)
Function: malfunction (RAP2.12 stabilization in ate1 ate2 double-null mutant plant lines implicates ATE1 as an ERF-VII-targeting arginyl transferase in vivo); metabolism (submergence-induced hypoxia in plants (e.g. flooded plants) results in stabilization of group VII ethylene response factors (ERF-VIIs), which aid survival under these adverse conditions. ERF-VII stability is controlled by the N-end rule pathway, which proposes that ERF-VII N-terminal cysteine oxidation in normoxia enables arginylation followed by proteasomal degradation. The plant cysteine oxidases (PCOs) are identified as catalysts of this oxidation. ERF-VII stabilization in hypoxia presumably arises from reduced PCO activity. PCO dioxygenase activity produces Cys-sulfinic acid at the N-terminus of an ERF-VII peptide, which then undergoes efficient arginylation by an arginyl transferase (ATE1). This provides molecular evidence of N-terminal Cys-sulfinic acid formation and arginylation by N-end rule pathway components, and a substrate of ATE1 in plants. PCOs catalyse dioxygenation of the ERF-VII peptides RAP2_2 to RAP2_11); physiological function (PCO dioxygenase activity produces Cys-sulfinic acid at the N-terminus of an ERF-VII peptide, which then undergoes efficient arginylation by an arginyl transferase (ATE1). This provides molecular evidence of N-terminal Cys-sulfinic acid formation and arginylation by N-end rule pathway components, and a substrate of ATE1 in plants. Proposed arginylation requirements for the Arg/Cys branch of the N-end rule pathway)
Variants: generation of RAP2.12 stabilization in ate1 ate2 double-null mutant plant lines
pH optimum: 7.5 (assay at)
Temperature optimum: 30 °C (assay at)
Cloning: gene ATE1, recombinant expression of N-terminally His6-tagged enzyme in Escherichia coli strain BL21-CodonPlus (DE3)-RIL
Purification: recombinant N-terminally His6-tagged enzyme ATE1 from Escherichia coli strain BL21-CodonPlus (DE3)-RIL by nickel affinity chromatography, tag cleavage by TEV protease, and ultrafiltration
Application: agriculture (plant cysteine oxidases (PCOs) and enzyme ATE1 may be viable intervention targets to stabilize N-end rule substrates, including ERF-VIIs, to enhance submergence tolerance in agriculture)
Names used: arginyl transferase; Ate1

Singh, K.; Gupta, A.; Sarkar, A.; Gupta, I.; Rana, S.; Sarkar, S.; Khan, S. Arginyltransferase knockdown attenuates cardiac hypertrophy and fibrosis through TAK1-JNK1/2 pathway (2020), Sci. Rep., 10, 598 .
Organisms: Rattus norvegicus
Function: evolution (arginyltransferase (ATE1) is an evolutionary conserved enzyme); malfunction (knockdown of arginyltransferase ATE1 attenuates cardiac hypertrophy and fibrosis in vitro and in vivo through the TAK1-JNK1/2 pathway. The cardioprotective role of ATE1 silencing is mediated by the interruption of TAK1 activity-dependent JNK1/2 signaling pathway. The MAPK signaling cascade is one of the signaling pathways involved in cardiac hypertrophy. ATE1 knockdown in presence of cardiac stress performs a cardioprotective action. Cardiac ATE1 deficiency restores cardiac dysfunction after right renal artery ligation. Phenotype, overview); physiological function (arginyltransferase ATE1 can modulate the hypertrophic growth of myocytes induced by Ang II. Physiological importance of ATE1 in higher eukaryotes)
Expression: up-regulated (ATE1 expression is upregulated by hypertrophic stimuli, increase in ATE1 expression upon hypertrophic stress)
Source tissue: cardiac muscle fiber; H9c2 cell (quantitative real-time-PCR expression analysis of ATE1); heart (enhanced ATE1 expression in hypertrophied heart samples, quantitative real-time-PCR expression analysis)
Variants: for the generation of ATE1 knockdown hypertrophied rats, ATE1 siRNA is encapsulated in stearic acid-modified carboxy methyl chitosan (CMC) conjugated to a cardiomyocyte-targeting peptide. Cardiac function is improved in terms of left ventricular diastolic dysfunction (LVDd) and fractional shortening (%FS) in the ligated + ATE1-siRNA as compared to the Ligated + NS-siRNA when examined by M-Mode echocardiography. Cardiac ATE1 deficiency restores cardiac dysfunction after right renal artery ligation. ATE1 knockdown H9C2 cells
Cloning: gene ATE1, quantitative real-time-PCR expression analysis in H9C2 cells
Application: medicine (the inhibition of ATE1 activity may provide an approach for the treatment of cardiac hypertrophy in humans)
Names used: Ate1

Wang, J.; Han, X.; Leu, N.A.; Sterling, S.; Kurosaka, S.; Fina, M.; Lee, V.M.; Dong, D.W.; Yates, J.R.; Kashina, A. Protein arginylation targets alpha synuclein, facilitates normal brain health, and prevents neurodegeneration (2017), Sci. Rep., 7, 11323 .
Organisms: Mus musculus
Protein: Ate1 (Q9Z2A5)
Natural substrates and products: L-arginyl-tRNAArg + alpha-synuclein -> tRNAArg + L-arginyl-[alpha-synuclein] (alpha-syn is arginylated in vitro and in vivo); L-arginyl-tRNAArg + protein -> tRNAArg + L-arginyl-[protein]
Function: malfunction (deletion of Ate1 in mice leads to embryonic lethality and impairments in multiple physiological systems, including cardiovascular development, angiogenesis, muscle contraction, and cell migration. Lack of arginylation leads to increased Alpha synuclein (alpha-syn) aggregation and causes the formation of larger pathological aggregates in neurons, accompanied by impairments in its ability to be cleared via normal degradation pathways. In the mouse brain, lack of arginylation leads to an increase in alpha-syn's insoluble fraction, accompanied by behavioral changes characteristic for neurodegenerative pathology. Lack of arginylation in the brain leads to neurodegeneration); physiological function (protein arginylation is a posttranlsational modification mediated by arginyltransferase ATE1 that transfers Arg from tRNA directly to protein targets. Protein arginylation targets alpha-synuclein, facilitates normal brain health, and prevents neurodegeneration. Alpha-synuclein (alpha-syn) is a central player in neurodegeneration. It is a highly efficient substrate for arginyltransferase ATE1 and is arginylated in vivo by a mid-chain mechanism that targets the acidic side chains of E46 and E83. alpha-Syn arginylation can be a factor that facilitates normal alpha-syn folding and function in vivo. Arginylation reduces aggregation of pre-formed alpha-syn fibrils and partially prevents alpha-syn-induced seeding of pathological aggregates in cultured neurons, overview)
Source tissue: brain; hippocampus; neuron
Variants: generation of Ate1 knockout mice and Ate1 knockout mouse embryonic fibroblasts, phenotypes, overview. alpha-Syn-transfected Ate1 knockout cells are treated with chloroquine and bafilomycin, the inhibitors of lysosomal degradation and autophagy previously shown to interfere with alpha-syn removal from normal cells. Neither of these treatments in Ate1 knockout leads to the expected increase in intracellular levels of alpha-syn, suggesting that neither lysosomal degradation nor autophagy contribute substantially to the removal of alpha-syn, in the absence of arginylation
Names used: Ate1

Wang, J.; Pejaver, V.R.; Dann, G.P.; Wolf, M.Y.; Kellis, M.; Huang, Y.; Garcia, B.A.; Radivojac, P.; Kashina, A. Target site specificity and in vivo complexity of the mammalian arginylome (2018), Sci. Rep., 8, 16177 .
Organisms: Mus musculus
Protein: Ate1 (Q9Z2A5)
Natural substrates and products: L-arginyl-tRNAArg + protein -> tRNAArg + L-arginyl-[protein]
Substrates and products: the four mouse ATE1 isoforms have different, partially overlapping substrate specificity toward their N-terminal target sites, detailed overview. The four mouse ATE1 isoforms show prominent and consistent differences in target site specificity, both at the N-terminus and the side chain sites. At the N-terminal sites, only three of the four ATE1 isoforms (ATE1-1, 2, and 3) show high preference for the peptides containing N-terminal D and E. ATE1-4 do not appear to target peptides containing N-terminal E. At the same time all four isoforms, to a various degree, show prominent reactivity with the peptides bearing N-terminal C. Even more strikingly, ATE1-1, unlike any other ATE1 isoforms, appears to be reactive with additional N-terminal sites not seen with other ATE1 isoforms, including Q and, weakly, H. Thus, it appears that N-terminal target site specificity of ATE1-1 may be broader than other ATE1 isoforms and potentially include non-canonical N-terminal residues. The four ATE1 isoforms also show different reactivity with the peptides bearing side chain target sites. In the case of ATE1-1 and ATE1-2, the signal with these peptides containing side chain target sites is substantially lower or absent compared to the peptides containing favorable N-terminal target sites. Side chain arginylation of one of these peptides with ATE1-2 in solution. It appears likely that the peptide array format is unfavorable for side chain targeting by these ATE1 isoforms. Isozyme ATE1-1 catalyzes arginylation of non-canonical residues. Identification of the arginylation-favorable sequence motif
Function: estimation of the scope and evolutionary conservation of the N-terminal arginylome, analysis to a shorter list of likely arginylation targets with likely conserved regulation across mammals, these protein targets may be highly regulated by N-terminal arginylation in vivo, overview; physiological function (protein arginylation, mediated by the arginyltransferase ATE1, is a posttranslational modification that is essential for mammalian embryogenesis, regulates many fundamental biological processes, and targets a large number of proteins in vivo. In mammals, ATE1 is represented by four homologous isoforms ATE1-1, 2, 3, and 4, generated by alternative splicing from a single gene and reported in different studies to have varying activity, substrate specificity, and tissue-specific expression. In addition to N-terminal arginylation, ATE1 can also add arginine to the acidic side chains of Asp and Glu on the mid-chain sites of intact proteins)
pH optimum: 7.4 (assay at)
Temperature optimum: 37 °C (assay at)
Names used: Ate1

Shim, S.M.; Choi, H.R.; Sung, K.W.; Lee, Y.J.; Kim, S.T.; Kim, D.; Mun, S.R.; Hwang, J.; Cha-Molstad, H.; Ciechanover, A.; Kim, B.Y.; Kwon, Y.T. The endoplasmic reticulum-residing chaperone BiP is short-lived and metabolized through N-terminal arginylation (2018), Sci. Signal., 11, eaan0630 .
Organisms: Homo sapiens
Protein: ATE1 (O95260)
Natural substrates and products: L-arginyl-tRNAArg + protein -> tRNAArg + L-arginyl-[protein]
Inhibitors (-): homocysteine-responsive endoplasmic reticlulum protein (i.e. HERP, a key inhibitor of the turnover and N-terminal arginylation of molecular chaperone BiP. HERP is a 43-kDa endoplasmic reticlulum (ER) membrane-integrated protein that is an essential component of ER-associated protein degradation)
Function: malfunction (knockdown of ATE1 does not significantly influence the mRNA expression of unfolded protein response (UPR) proteins, BiP, CHOP, and ATF4); metabolism (the molecular chaperone BiP (also known as GRP78) is short-lived under basal conditions and endoplasmic reticulum (ER) stress. The turnover of BiP is in part driven by its N-terminal arginylation (Nt-arginylation) by arginyltransferase ATE1, which generates an autophagic N-degron of the N-end rule pathway. ER stress elicits the formation of R-BiP, an effect that is increased when the proteasome is also inhibited. Nt-arginylation correlates with the cytosolic relocalization of BiP under the types of stress tested. The cytosolic relocalization of BiP does not require the functionality of the unfolded protein response or the Sec61- or Derlin1-containing translocon. A key inhibitor of the turnover and Nt-arginylation of BiP is HERP (homocysteine-responsive ER protein), a 43-kDa ER membrane-integrated protein that is an essential component of ER-associated protein degradation. Pharmacological inhibition of the ER-Golgi secretory pathway also suppressed R-BiP formation. Cytosolic R-BiP induced by ER stress and proteasomal inhibition is routed to autophagic vacuoles and possibly additional metabolic fates. These results suggest that Nt-arginylation is a posttranslational modification that modulates the function, localization, and metabolic fate of ER-resident proteins); physiological function (N-terminal arginylation (Nt-arginylation) is a posttranslational modification for which the amino acid L-Arg is conjugated to the Nt-Asp or Nt-Glu residues by ATE1-encoded R-transferases. Nt-arginylation is a posttranslational modification that modulates the function, localization, and metabolic fate of endoplasmic reticulum (ER)-resident proteins. A set of ER-residing molecular chaperones, such as BiP, calreticulin, and PDI, are N-terminally arginylated by enzyme ATE1. Nt-arginylation of BiP is induced in response to cytosolic double-stranded DNA, leading to the cytosolic accumulation of Nt-arginylated BiP, R-BiP. The Nt-Arg residue of R-BiP binds p62 (also known as SQSTM1 and Sequestosome-1) and subsequently is delivered to the autophagosomes for lysosomal degradation. Nt-arginylation mediates the cytosolic relocalization of BiP independently of the functionality of the ERAD core machinery)
Localisation: endoplasmic reticulum
Source tissue: HEK-293 cell; HeLa cell
Names used: arginyl-tRNA--protein transferase 1 (UniProt); Ate1; ATE1-encoded R-transferase